# Promethazine H1-Antihistamine Immune Response Action Pathway (SMP0175084, PW176771)

Organism: Homo sapiens
Category: Metabolite Pathway / Drug Action

## Summary
Promethazine is an H1-antihistamine. H1-antihistamines interfere with the agonist action of histamine at the H1 receptor and are administered to attenuate inflammatory process in order to treat conditions such as allergic rhinitis, allergic conjunctivitis, and urticaria. H1-antihistamines act on H1 receptors in T-cells to inhibit the immune response, in blood vessels to constrict dilated blood vessels, and in smooth muscles of lungs and intestines to relax those muscles. H1-antihistamines interfere with the agonist action of histamine at the H1 receptor and are administered to attenuate inflammatory process in order to treat conditions such as allergic rhinitis, allergic conjunctivitis, and urticaria. Reducing the activity of the NF-κB immune response transcription factor through the phospholipase C and the phosphatidylinositol (PIP2) signalling pathways also decreases antigen presentation and the expression of pro-inflammatory cytokines, cell adhesion molecules, and chemotactic factors. Furthermore, lowering calcium ion concentration leads to increased mast cell stability which reduces further histamine release. First-generation antihistamines readily cross the blood-brain barrier and cause sedation and other adverse central nervous system (CNS) effects (e.g. nervousness and insomnia). Second-generation antihistamines are more selective for H1-receptors of the peripheral nervous system (PNS) and do not cross the blood-brain barrier. Consequently, these newer drugs elicit fewer adverse drug reactions.

## Proteins
Nuclear factor NF-kappa-B p105 subunit (NFKB1, P19838); Inositol 1,4,5-trisphosphate receptor type 1 (ITPR1, Q14643); Protein kinase C alpha type (PRKCA, P17252); Voltage-dependent P/Q-type calcium channel subunit alpha-1A (CACNA1A, O00555); Voltage-dependent L-type calcium channel subunit beta-1 (CACNB1, Q02641); Voltage-dependent calcium channel subunit alpha-2/delta-2 (CACNA2D2, Q9NY47); Histamine H1 receptor (HRH1, P35367); Phospholipase

## Genes in the diagram
PRKCB, GNAQ, PLCB1

## Compounds and other labels in the diagram
Antigen; Calcium; diacylglycerol; Histamine; Inhibition; Inositol 1,4,5-trisphosphate; Phosphatidylinositol 4,5-bisphosphate; Promethazine; Protein

## References
PMID 22035879, PMID 7913608, PMID 2174351, PMID 29126136, PMID 11118617, PMID 10760467, PMID 9628581, PMID 7945203, PMID 7852357, PMID 7500840, PMID 11176968, PMID 10049321, PMID 8898206, PMID 1385409, PMID 1309651, PMID 7916667, PMID 9880589, PMID 10766861